Equation: sucrose = trehalulose
Left side:
- sucrose: CHEBI:17992; formula C12H22O11, charge 0; SMILES OC[C@H]1O[C@@](CO)(O[C@H]2O[C@H](CO)[C@@H](O)[C@H](O)[C@H]2O)[C@@H](O)[C@@H]1O
Right side:
- trehalulose: CHEBI:79284; formula C12H22O11, charge 0; SMILES OC[C@H]1O[C@](O)(CO[C@H]2O[C@H](CO)[C@@H](O)[C@H](O)[C@H]2O)[C@@H](O)[C@@H]1O
Reaction SMILES (left to right): OC[C@H]1O[C@@](CO)(O[C@H]2O[C@H](CO)[C@@H](O)[C@H](O)[C@H]2O)[C@@H](O)[C@@H]1O>>OC[C@H]1O[C@](O)(CO[C@H]2O[C@H](CO)[C@@H](O)[C@H](O)[C@H]2O)[C@@H](O)[C@@H]1O
Status: approved, chemically balanced.

Enzymes curated in Swiss-Prot (1 proteins, 1 organisms):
- Klebsiella variicola: palI (Q8KR84; experimental; PMID:12039719)

Literature: PMID:17597061, PMID:12039719

Enzyme classification: EC 5.4.99.11, isomaltulose synthase
Rhea entry RHEA:32951.
